Pentose phosphate pathway in Enterococcus faecalis (strain ATCC 700802 / V583)

Class: Carbohydrate degradation

Sub-pathway: D-ribose 5-phosphate from D-ribulose 5-phosphate (non-oxidative stage)
Step 1 of 1: Ribose-5-phosphate isomerase A, gene rpiA (EF_0197), UniProt Q839H2, EC 5.3.1.6
  aldehydo-D-ribose 5-phosphate = D-ribulose 5-phosphate [RHEA:14657]
  Function: Catalyzes the reversible conversion of ribose-5-phosphate to ribulose 5-phosphate.
  Evidence for the pathway: by sequence model
